Caption: Model of the Wnt signaling pathway and the role of Mule during its constitutive activation. (A) In the absence of Wnt ligand, β-catenin is sequestered by the destruction complex. On phosphorylation, β-catenin is ubiquitinated by β-TRCP and degraded by the proteasome. No Wnt target genes are transcribed. (B) Wnt associates with Frizzled and LRP receptors, resulting in disruption of the destruction complex. R-spondin binds to Lgr5, which is believed to also associate with LRP receptors to enhance Wnt signaling. β-catenin is free to accumulate in the cytoplasm, translocate into the nucleus, and associate with the T-cell factor/lymphoid enhancing factor transcription factor to activate the transcription of Wnt target genes. (C) During constitutive activation of the pathway, as when APC is mutated (black triangle) rendering the destruction complex inactive, Mule targets β-catenin for degradation by the proteasome.
Paper: E3 ubiquitin ligase Mule targets β-catenin under conditions of hyperactive Wnt signaling. Carmen Dominguez-Brauer, et al. Proc Natl Acad Sci U S A. 2017 Feb 14;114(7):E1148-E1157. PMC5320996, F6
Pathway figure: The Wnt signaling pathway and the role of Mule during its constitutive activation
